Data on one enzyme class from the literature (BRENDA)

Natural substrates and products:
- trithionate + H2O -> sulfate + thiosulfate (involved in cytochrome c reduction); Thermithiobacillus tepidarius, Acidiphilium acidophilum [Lu 1988, Meulenberg 1992]
- trithionate + H2O -> thiosulfate + sulfate (the bacterium uses the S4 intermediate pathway for thiosulfate oxidation, overview); Alcaligenes sp., Pandoraea pnomenusa, Pandoraea sp., Halothiobacillus sp., Dyella ginsengisoli, Paraburkholderia kururiensis, Leifsonia shinshuensis, Pandoraea sputorum, Methylobacterium phyllosphaerae, Methylobacterium phyllosphaerae ATSB31, Dyella ginsengisoli ATSB10, Pandoraea pnomenusa ATSB26, Pandoraea sputorum ATSB28, Alcaligenes sp. ATSB22, Pandoraea sp. ATSB30, Leifsonia shinshuensis ATSB20, Halothiobacillus sp. ATSB2 [Anandham 2008]

Substrates and products:
- trithionate + H2O -> sulfate + thiosulfate; Thermithiobacillus tepidarius, Acidiphilium acidophilum [Lu 1988, Meulenberg 1992]
- trithionate + H2O -> thiosulfate + sulfate; Alcaligenes sp., Pandoraea pnomenusa, Pandoraea sp., Halothiobacillus sp., Dyella ginsengisoli, Paraburkholderia kururiensis, Leifsonia shinshuensis, Pandoraea sputorum, Methylobacterium phyllosphaerae, Methylobacterium phyllosphaerae ATSB31, Dyella ginsengisoli ATSB10, Pandoraea pnomenusa ATSB26, Pandoraea sputorum ATSB28, Alcaligenes sp. ATSB22, Pandoraea sp. ATSB30, Leifsonia shinshuensis ATSB20, Halothiobacillus sp. ATSB2 [Anandham 2008]

Activators (+):
- sulfate; Thermithiobacillus tepidarius [Lu 1988]
- sulfate (maximum activity at 1.4-2.0 M); Acidiphilium acidophilum [Meulenberg 1992]

Inhibitors (-):
- HgCl2; Acidiphilium acidophilum [Meulenberg 1992]
- N-ethylmaleimide; Acidiphilium acidophilum [Meulenberg 1992]
- tetrathionate; Acidiphilium acidophilum [Meulenberg 1992]
- thiosulfate; Acidiphilium acidophilum [Meulenberg 1992]
- trithionate (substrate inhibition, Ki: 6 mM); Acidiphilium acidophilum [Meulenberg 1992]

KM:
- 0.07 mM for trithionate (at 30°C); Acidiphilium acidophilum [Meulenberg 1992]
- 0.27 mM for trithionate (at 70°C); Acidiphilium acidophilum [Meulenberg 1992]

Specific activity:
- activity over growth period, and O2 in the presence of trithionate, overview; Alcaligenes sp., Pandoraea pnomenusa, Pandoraea sp., Halothiobacillus sp., Dyella ginsengisoli, Paraburkholderia kururiensis, Leifsonia shinshuensis, Pandoraea sputorum, Methylobacterium phyllosphaerae [Anandham 2008]
- 0.008-0.014 µmol/min/mg (crude extract); Thermithiobacillus tepidarius [Lu 1988]
- 0.038 µmol/min/mg (partially purified enzyme after stored for 2-3 d at 4°C); Thermithiobacillus tepidarius [Lu 1988]

Localisation:
- periplasm; Thermithiobacillus tepidarius [Lu 1988]

Subunits:
- tetramer (4 * 34000); Acidiphilium acidophilum [Meulenberg 1992]

Molecular weight:
- 34000 Da (SDS-PAGE); Acidiphilium acidophilum [Meulenberg 1992]
- 99000 Da (gel filtration); Acidiphilium acidophilum [Meulenberg 1992]

pH optimum:
- 3.5-4.5; Acidiphilium acidophilum [Meulenberg 1992]

pH range:
- 1-7.5 (active above pH 1 and below pH 7.5); Acidiphilium acidophilum [Meulenberg 1992]

Temperature optimum:
- 70 °C; Acidiphilium acidophilum [Meulenberg 1992]

Temperature range:
- 90 °C (20% of maximum activity); Acidiphilium acidophilum [Meulenberg 1992]

Thermal stability:
- activity lost after 36 days; Acidiphilium acidophilum [Meulenberg 1992]
- no loss of activity by frequent freezing and thawing; Acidiphilium acidophilum [Meulenberg 1992]
- 30 °C (40% activity after 97 days); Acidiphilium acidophilum [Meulenberg 1992]
- 70 °C (activity lost after 27 days); Acidiphilium acidophilum [Meulenberg 1992]

Purification:
- partial; Thermithiobacillus tepidarius [Lu 1988]

Enzyme: EC 3.12.1.1: trithionate hydrolase.
KEGG pathways: Microbial metabolism in diverse environments; Sulfur metabolism
Protein:
- Thermithiobacillus tepidarius, Acidiphilium acidophilum, Alcaligenes sp., Alcaligenes sp. ATSB22, Dyella ginsengisoli, Dyella ginsengisoli ATSB10, Halothiobacillus sp., Halothiobacillus sp. ATSB2, Leifsonia shinshuensis, Leifsonia shinshuensis ATSB20, Methylobacterium phyllosphaerae, Methylobacterium phyllosphaerae ATSB31, Pandoraea pnomenusa, Pandoraea pnomenusa ATSB26, Pandoraea sp., Pandoraea sp. ATSB30, Pandoraea sputorum, Pandoraea sputorum ATSB28 [Lu 1988, Meulenberg 1992, Anandham 2008]
- strains ATSB13 229 and ATSB16; Paraburkholderia kururiensis [Anandham 2008]

References:
[Lu 1988] Lu, W.P.; Kelly, D.P. Cellular location and partial purification of the 'thiosulphate-oxidizing enzyme' and the 'trithionate hydrolase' from Thiobacillus tepidarius (1988), J. Gen. Microbiol., 134, 877-885.
[Meulenberg 1992] Meulenberg, R.; Pronk, J.T.; Frank, J.; Hazeu, W.; Bos, P.; Kuenen, J.G. Purification and partial characterization from the acidophilic sulphur oxidizer Thiobacillus acidophilus (1992), Eur. J. Biochem., 209, 367-374.
[Anandham 2008] Anandham, R.; Indiragandhi, P.; Madhaiyan, M.; Ryu, K.Y.; Jee, H.J.; Sa, T.M. Chemolithoautotrophic oxidation of thiosulfate and phylogenetic distribution of sulfur oxidation gene (soxB) in rhizobacteria isolated from crop plants (2008), Res. Microbiol., 159, 579-589.